Source: MetaCyc pathway diagram

Processes:
1. A + H2O + pyrithiamine => 2-(2-methylpyridin-3-yl)ethanol + 4-amino-2-methyl-5-pyrimidinemethanol + A(H2)
   catalysed by: THI20
2. ATP + 4-amino-2-methyl-5-pyrimidinemethanol => ADP + H+ + HMP-P
   catalysed by: THI21; ThiD (inhibited by pyridoxine); THI20; ThiD; PdxK (inhibited by 4-amino-2-methyl-5-pyrimidinemethanol, pyridoxine); 4-amino-2-methyl-5-phosphomethylpyrimidine kinase
3. HMP-P + ATP => ADP + HMP-PP
   catalysed by: 4-amino-2-methyl-5-phosphomethylpyrimidine kinase; ThiD; THI20; THI21
4. H2O + oxythiamine => 5-(2-hydroxyethyl)-4-methylthiazole + 5-(hydroxymethyl)-2-methyl-4(1H)-pyrimidinone + H+
   catalysed by: THI20
5. 5-(2-hydroxyethyl)-4-methylthiazole + ATP => ADP + H+ + 4-methyl-5-(2-phosphooxyethyl)thiazole
   catalysed by: YPL214C (inhibited by p-chloromercuribenzoate, 2-amino-4-methyl-5-hydroxyethylthiazole); ThiM
6. 4-methyl-5-(2-phosphooxyethyl)thiazole + H+ + HMP-PP => thiamine phosphate + diphosphate
   catalysed by: ThiE; 4-amino-2-methyl-5-phosphomethylpyrimidine kinase; YPL214C (inhibited by p-chloromercuribenzoate); ThiE (needs or is activated by Mg2+) (inhibited by phosphoenolpyruvate, ATP, ADP, UTP, diphosphate, Nω-phosphocreatine, CTP, GTP, acetyl phosphate)

This is the pathway thiamine diphosphate formation from pyrithiamine and oxythiamine (yeast)

Identifier: PWY-7357
